Chorismate biosynthesis in Saccharolobus islandicus (strain M.16.4 / Kamchatka #3) (Sulfolobus islandicus)

Class: Metabolic intermediate biosynthesis

Member: 3-phosphoshikimate 1-carboxyvinyltransferase, gene aroA (M164_1841), UniProt C4KIN0, EC 2.5.1.19
  3-phosphoshikimate + phosphoenolpyruvate => 5-O-(1-carboxyvinyl)-3-phosphoshikimate + phosphate [RHEA:21256]
  Location: Cytoplasm
  Function: Catalyzes the transfer of the enolpyruvyl moiety of phosphoenolpyruvate (PEP) to the 5-hydroxyl of shikimate-3-phosphate (S3P) to produce enolpyruvyl shikimate-3-phosphate and inorganic phosphate.
  Evidence for the pathway: by sequence model

Sub-pathway: chorismate from D-erythrose 4-phosphate and phosphoenolpyruvate
Step 4 of 7: Shikimate dehydrogenase (NADP(+)), gene aroE (M164_1844), UniProt C4KIN3, EC 1.1.1.25
  shikimate + NADP(+) = 3-dehydroshikimate + NADPH + H(+) [RHEA:17737]
  Function: Involved in the biosynthesis of the chorismate, which leads to the biosynthesis of aromatic amino acids. Catalyzes the reversible NADPH linked reduction of 3-dehydroshikimate (DHSA) to yield shikimate (SA).
  Evidence for the pathway: by sequence model
Step 7 of 7: Chorismate synthase, gene aroC (M164_1843), UniProt C4KIN2, EC 4.2.3.5
  5-O-(1-carboxyvinyl)-3-phosphoshikimate = chorismate + phosphate [RHEA:21020]
  Cofactors: FMNH2
  Evidence for the pathway: by sequence model
